# O1c-O2x:*-P1b:P1b-P1b; P1b-P1b:O1c+*-*+O2x:O1c+O1c+O2b-O1c+O1c+O2x
KEGG reaction class RC00900 (atom-type changes at the reaction centre, the different atoms and the matched atoms)

Substrate-product pairs
* 2,3-Bisphospho-D-glycerate / Cyclic 2,3-bisphospho-D-glycerate

Reactions
* 2,3-Bisphospho-D-glycerate + ATP <=> Cyclic 2,3-bisphospho-D-glycerate + ADP + Orthophosphate (R03298)
